Organism: Escherichia coli K-12 MG1655
General function: protein oligomerization
Specific function: Co-chaperone involved in the maturation of iron-sulfur cluster-containing proteins. Seems to help targeting proteins to be folded toward HscA.

Gene Ontology
Function: chaperone binding; heat shock protein binding; protein folding; protein oligomerization

Protein: Co-chaperone protein HscB (hscB, b2527, UniProt P0A6L9)